MNXR148438: 1-methyladenosine ribohydrolase

Reaction: D-ribose (MNXM1108051) + 1-Methyladenine (MNXM735902) = 1-methyladenosine (MNXM4237) + H2O (WATER)
Mass and charge balanced.
Compounds:
- D-ribose (MNXM1108051; chebi:47013), C5H10O5, charge 0, SMILES OC[C@H]1OC(O)[C@H](O)[C@@H]1O
- 1-Methyladenine (MNXM735902; keggC:C02216), C6H7N5, charge 0, SMILES CN1C=NC2=C(N=CN2)C1=N
- 1-methyladenosine (MNXM4237; chebi:16020), C11H15N5O4, charge 0, SMILES CN1C=NC2=C(N=CN2[C@@H]2O[C@H](CO)[C@@H](O)[C@H]2O)C1=N
- H2O (WATER; mnx:WATER), H2O, charge 0, SMILES [H]O[H]
EC numbers: 3.2.2.13 (1-methyladenosine nucleosidase)

The same reaction in each source database:
- KEGG R03885 (1-methyladenosine ribohydrolase): 1-Methyladenosine + H2O <=> 1-Methyladenine + D-Ribose
